Regulator: LDB1 (LIM domain binding 1)
Species: Homo sapiens
Database: CollecTRI2
Regulator class: transcription cofactor
Content: signed links from curated resources and from text mining of abstracts (ExTRI2); counts in brackets are statements of an increase or a decrease

Activated targets (19):
- ALAS2 (5'-aminolevulinate synthase 2): ExTRI2; PMID 28123038
- CA1 (carbonic anhydrase 1): ExTRI2 (3 up, 0 down); PMID 22609543
- CA2 (carbonic anhydrase 2): ExTRI2 (2 up, 0 down); PMID 28636938
- CDKN1A (cyclin dependent kinase inhibitor 1A): ExTRI2 (2 up, 0 down); PMID 16580634
- EPB42 (erythrocyte membrane protein band 4.2): ExTRI2 (4 up, 0 down); PMID 14560005, 16800816, 17437998
- EPOR (erythropoietin receptor): ExTRI2; PMID 22982397
- GATA2 (GATA binding protein 2): ExTRI2; PMID 24616499
- GSC (goosecoid homeobox): ExTRI2 (2 up, 0 down); PMID 10926781
- HBB (hemoglobin subunit beta): ExTRI2 (7 up, 1 down); PMID 23610375, 18082606, 22682246, 28636938, 20570862, 24874989, 28520978, 31892537 and 3 more
- HBG1 (hemoglobin subunit gamma 1): ExTRI2 (2 up, 2 down); PMID 27405777, 22010104, 30249524, 24470145, 26946532
- HHEX (hematopoietically expressed homeobox): ExTRI2; PMID 32181817
- ID1 (inhibitor of DNA binding 1): ExTRI2; PMID 35805116
- ISL1 (ISL LIM homeobox 1): ExTRI2; PMID 26321200
- LYL1 (LYL1 basic helix-loop-helix family member): ExTRI2 (2 up, 0 down); PMID 32181817, 23000483
- MYB (MYB proto-oncogene, transcription factor): ExTRI2; PMID 22157820, 37808852
- NFE2 (nuclear factor, erythroid 2): ExTRI2, NTNU Curated; PMID 16763211, 32181817
- NKX3-1 (NK3 homeobox 1): ExTRI2; PMID 20855495
- STMN1 (stathmin 1): ExTRI2; PMID 23000483
- TAL1 (TAL bHLH transcription factor 1, erythroid differentiation factor): ExTRI2; PMID 23000483

Repressed targets (10):
- EPCAM (epithelial cell adhesion molecule): ExTRI2; PMID 20828852
- CGA (glycoprotein hormones, alpha polypeptide): ExTRI2 (0 up, 2 down); PMID 17005264
- FGFR2 (fibroblast growth factor receptor 2): ExTRI2; PMID 25079073
- NEUROG3 (neurogenin 3): ExTRI2 (0 up, 2 down); PMID 35881062, 27941246
- LMO2 (LIM domain only 2): ExTRI2 (1 up, 1 down); PMID 37573405, 26598604, 23922318
- LHX2 (LIM homeobox 2): ExTRI2; PMID 29650591, 17005264
- GYPA (glycophorin A (MNS blood group)): ExTRI2 (1 up, 1 down); PMID 14749362, 18844071
- ZNF362 (zinc finger protein 362): ExTRI2; PMID 32417234
- TCF3 (transcription factor 3): ExTRI2, TRRUST (1 up, 1 down); PMID 10767331, 23000483
- SLK (STE20 like kinase): ExTRI2; PMID 30327200, 25882817

Targets with no sign in the literature, given a positive sign by the database's default rules (28):
- ARX (aristaless related homeobox): ExTRI2; PMID 23193182
- BGLT3 (beta globin locus transcript 3): ExTRI2; PMID 22010104
- BMP7 (bone morphogenetic protein 7): ExTRI2, TRRUST; PMID 17452977
- CHGA (chromogranin A): ExTRI2; PMID 18565323
- CRX (cone-rod homeobox): ExTRI2; PMID 27697904
- DIO2 (iodothyronine deiodinase 2): ExTRI2; PMID 34198011
- ELOVL3 (ELOVL fatty acid elongase 3): ExTRI2; PMID 28009534, 34198011
- GLP1R (glucagon like peptide 1 receptor): ExTRI2; PMID 23193182, 26495868, 37536498, 8089786
- HAND2 (heart and neural crest derivatives expressed 2): ExTRI2; PMID 26321200
- KLF1 (KLF transcription factor 1): ExTRI2; PMID 24290192
- LHX6 (LIM homeobox 6): ExTRI2; PMID 24157949, 10393337
- LHX8 (LIM homeobox 8): ExTRI2; PMID 24157949
- LHX9 (LIM homeobox 9): ExTRI2; PMID 10330499
- LMO4 (LIM domain only 4): ExTRI2; PMID 15343268, 25310299
- MAFA (MAF bZIP transcription factor A): ExTRI2; PMID 23193182, 26495868, 34968409, 37536498, 8089786
- MEF2C (myocyte enhancer factor 2C): ExTRI2; PMID 26321200
- MNX1 (motor neuron and pancreas homeobox 1): ExTRI2; PMID 23193182
- MS4A2 (membrane spanning 4-domains A2): ExTRI2; PMID 31501274
- OSR2 (odd-skipped related transciption factor 2): ExTRI2; PMID 24433583
- PAX9 (paired box 9): ExTRI2; PMID 24433583
- PDX1 (pancreatic and duodenal homeobox 1): ExTRI2; PMID 6554838, 35881062, 34968409
- PTCRA (pre T cell antigen receptor alpha): ExTRI2; PMID 20348955
- RAB2A (RAB2A, member RAS oncogene family): ExTRI2; PMID 10393337
- RAX (retina and anterior neural fold homeobox): ExTRI2; PMID 27697904
- SLC2A2 (solute carrier family 2 member 2): ExTRI2; PMID 23193182, 36018801, 34968409
- SLC4A1 (solute carrier family 4 member 1 (Diego blood group)): ExTRI2; PMID 24041784
- UCP1 (uncoupling protein 1): ExTRI2; PMID 34198011
- WNT5A (Wnt family member 5A): ExTRI2; PMID 24433583
